SahR - Desulfuromonadales
Desulfuromonadales, RegPrecise 3

Biological process: Methionine metabolism
Effector: S-adenosylhomocysteine
Regulator family: ArsR
Regulator type: Transcription factor
Regulation mode: repressor
Genomes: Geobacter uraniumreducens Rf4 (2 genes); Geobacter sp. FRC-32 (2 genes); Pelobacter carbinolicus str. DSM 2380 (2 genes); Pelobacter propionicus DSM 2379 (3 genes); Geobacter lovleyi SZ (2 genes); Geobacter sp. M21 (2 genes)
Most common sites: ATATCAAGAAAAGTTGATAT, AAATCAAGAAAAACTGATAT, ATATCAAGAAAAATTGATAT, ATATCAAGAATACTTGATGT, ATATCAAGGAAACTTGATTT

Regulated gene orthologs, most conserved first:
- sahR (Transcriptional regulator of methionine metabolism, ArsR family): 6 of 6 genomes (Gura_3006, Geob_2249, Pcar_1925, Ppro_0039, Glov_0357, GM21_2939)
- ahcY (Adenosylhomocysteinase (EC 3.3.1.1)): 6 of 6 genomes (Gura_3005, Geob_2250, Pcar_1924, Ppro_0041, Glov_0356, GM21_2938)
